YOD1: pathway-derived functional interactions
Reactome functional interaction network. Organism: Homo sapiens.

- YOD1 is functionally linked, without direction, to [same complex, shared input] VCP.